NLRP1a inflammasome
Organism: Mus musculus
Complex Portal accession: CPX-4271
Also called: CASP1-NALP1 inflammasome; CASP1-NLRP1 inflammasome; NALP1 inflammasome (ASC independent); NALP1 inflammasome; NALP1a inflammasome; NLRP1 inflammasome

A pro-inflammatory thiol protease complex that is activated in response to unknown stimuli. Primarily acts in monocytes and macrophages. Activating platform for Caspase-1 (CPX-4242) through proximity-induced self-cleavage in an ATP-dependent reaction. Activated Caspase-1 cleaves interleukins 1beta (Il1b, P10749) and Il18 (P70380) releasing the mature cytokines which are involved in a variety of inflammatory processes and is also involved in pyroptosis of macrophages, a special case of cell death, associated with infection by intracellular pathogens where it cleaves Gsdmdc1 (Q9D8T2). It belongs to the family of Inflammasomes that includes NLRP3 inflammasome (CPX-4241), NLRC4 inflammasome, AIM2 inflammasome (CPX-4243) and Pyrin inflammasome (CPX-4244).

Properties: The NLRP1A inflammasome is a multimeric protein complexes that comprises nucleator (Nlrp1a) and effector (zymogen procaspase-1) subunits. Nlrp1a belongs to the family of Nod-like receptors (NLRs), which constitutes 22 members in humans and 34 in mice. Three tandem Nrlp1 paralogs exist in mice, Nrlp1a, Nrlp1b and Nrlp1c. Nlrp1c appears to be a pseudogene and Nlrp1b has five allele variants (Q2LKW6, A1Z198, Q2LKV5, Q2LKV2 and Q0GKD5). It is unclear whether allele-4 is able to promote inflammasome assembly. The FIIND (domain with function to find) region in Nlrp1a is involved in homomerization and autocatalytic cleavage in this region occurs constitutively, prior to activation signals. Once cleaved, N- and C-terminal products remain associated. Nlrp1a oligomerizes via its NACHT domain and binds procaspase-1 via CARD-CARD interactions. Human NLRP1 inflammasome (CPX-4082) exists either as PYCARD (ASC, Q9ULZ3 )-dependent complex and as PYCARD (ASC)-independent complex, displaying higher catalytic activity in presence of PYCARD (ASC). In the human NLRP1 inflammasome, NLRP1 (Q9C000) binds the pyrin domain (PYD) of the subunit Pycard (ASC) with its N-terminal PYD which is absent in mouse Nlrp1a. In turn, PYCARD (ASC) links procaspase-1 (P29466) to the complex via CARD-CARD interactions. Sufficient evidence confirming the existence of a ASC-dependent NLRP1a inflammasome in mice is not available.

Gene Ontology: pyroptosis (GO:0070269); positive regulation of inflammatory response (GO:0050729); cysteine-type endopeptidase activity (GO:0004197); NLRP1 inflammasome complex (GO:0072558); cytoplasm (GO:0005737); positive regulation of interleukin-1 beta production (GO:0032731); pattern recognition receptor signaling pathway (GO:0002221); endopeptidase activator activity (GO:0061133)

Components:
- Casp1 (Caspase-1, UniProt P29452)
- Nlrp1a (NACHT, LRR and PYD domains-containing protein 1a, UniProt Q2LKU9)

EC: 3.4.22.36
Evidence: biological system reconstruction evidence based on inference from background scientific knowledge used in manual assertion (ECO:0005547)
References: PMID 28263976, PMID 29196474, PMID 25879281